# alpha,alpha-trehalose:orthophosphate beta-D-glucosyltransferase
KEGG reaction R02727

[Equation]
alpha,alpha-Trehalose + Orthophosphate <=> D-Glucose + beta-D-Glucose 1-phosphate

[Compounds]
Orthophosphate (C00009, H3PO4)
D-Glucose (C00031, C6H12O6)
beta-D-Glucose 1-phosphate (C00663, C6H13O9P)
alpha,alpha-Trehalose (C01083, C12H22O11)

[Substrate-product pairs]
D-Glucose / alpha,alpha-Trehalose (RC00049)

[Pathways]
Starch and sucrose metabolism (map00500)
Metabolic pathways (map01100)
Biosynthesis of secondary metabolites (map01110)

[Enzymes]
alpha,alpha-trehalose phosphorylase (EC 2.4.1.64)

[Orthologs]
alpha,alpha-trehalose phosphorylase (treP, K05342)

[Comment]
Same as: R06053

[Cross-references]
RHEA: 23515
